YLR256W-A (SGD:S000007377)
GO-CAM causal activity model. Organism: Saccharomyces cerevisiae S288C.

Annotated activities:
- YLR256W-A has RNA binding [PMID 9582191]
- YLR256W-A acts in retrotransposition [PMID 9582191]
Other statements:
- YLR256W-A (located in retrotransposon nucleocapsid) [PMID 9582191]